Pathway figure: Molecular Comparison of Imatinib-Naïve and Resistant Gastrointestinal Stromal Tumors: Differentially Expressed microRNAs and mRNAs
Paper: PMC6627192
Possible Homo sapiens genes, matched automatically to the figure's text: MARK1, SHCBP1, DOCK7, KIF23, CEP55, E2F7, MCM10, E2F8, NUSAP1, PRR11, CDC6, CCNE2, CCNA2, TSC22D3, GINS1, GMNN, RBL1, CDKN3, MT2A, AHR, JUNB, JUN, MECOM, RORA, GINS2, UBE2C, UNK
